# Fluorometholone 17-acetate
KEGG compound C14629
Also called: 9-Fluoro-11beta,17-dihydroxy-6alpha-methylpregna-1,4-diene-3,20-dione 17-acetate; 6alpha-Methyl-9alpha-fluoro-17-acetoxy-21-deoxyprednisolone

[Properties]
Formula: C24H31FO5
Exact mass: 418.2156
Mol weight: 418.50

[Comment]
Same as: D04221

[Cross-references]
CAS: 3801-06-7
PubChem: 17395629
ChEBI: 78354
J-GLOBAL: J217.687D
